Pathway figure: Graphical overview of the effect of BA treatment on porcine oocyte maturation
Paper: The antioxidant betulinic acid enhances porcine oocyte maturation through Nrf2/Keap1 signaling pathway modulation. Min Ju Kim, et al. PLoS One. 2024;19(10). PMC11466420, F8
Candidate Homo sapiens genes, from OCR of the figure and alias matching: KEAP1, SOD1, CAT, SOD2, GPX1

Caption: BA treatment increased the proportion of MII oocytes, enhanced developmental rates, cell numbers, trophectoderm rates, and cell survival compared to control. Additionally, BA-treated oocytes exhibited reduced levels of ROS and elevated levels of glutathione, accompanied by enhanced expression of antioxidant genes. Especially, BA treatment mitigated the negative effects of H2O2-induced ROS activation and the Nrf2 inhibitor, brusatol, on meiotic maturation and oocyte quality. These results suggest that BA affects beneficial effects on the maturation of porcine oocytes, which can be attributable to the activation of the Nrf2/Keap1 signaling pathway by BA
